240604_SCAB100B (Virtual Cell model, repository virtualcell/vcdb)

Cell 240604 C3 T1, cell 2 of paper. Calbindin buffer with Diffusion constant = 100 and 1.2% of nuclear envelope available for diffusion. Typically model from 0.5 to 1.5 seconds, timestep 0.00025 sec, keeping every second point.

Compartments: Cytoplasm; Extracellular; ER; Nucleus; Plasmalemma; Nuclear membrane; ER_Membrane

Species
- Mg_ATP_Cytoplasm [Cytoplasm]: initial 3636
- Ca_ATP_Nucleus [Nucleus]: initial 0.235
- Mg_ATP_Nucleus [Nucleus]: initial 3636
- Mg_Nucleus [Nucleus]: initial 1000
- Dye_Nucleus [Nucleus]: initial 54.18
- Ca_Cytoplasm [Cytoplasm]: initial 0.129
- Buffer_Nucleus [Nucleus]: initial 93.5889
- Ca_buffer_Cytoplasm [Cytoplasm]: initial 76.4111
- Ca_Extracellular [Extracellular]: initial 1000
- Ca_buffer_Nucleus [Nucleus]: initial 76.4111
- Ca_dye_Nucleus [Nucleus]: initial 3.81
- Ca_Nucleus [Nucleus]: initial 0.129
- ATP_Nucleus [Nucleus]: initial 364
- Buffer_Cytoplasm [Cytoplasm]: initial 93.5889
- Ca_dye_Cytoplasm [Cytoplasm]: initial 3.81
- Mg_Cytoplasm [Cytoplasm]: initial 1000
- Ca_ATP_Cytoplasm [Cytoplasm]: initial 0.235
- ATP_Cytoplasm [Cytoplasm]: initial 364
- Dye_Cytoplasm [Cytoplasm]: initial 54.18

Reactions
1. Mg:ATP: Mg_Cytoplasm [Cytoplasm] + ATP_Cytoplasm [Cytoplasm] <=> Mg_ATP_Cytoplasm [Cytoplasm]
   rate = (((Kf * Mg_Cytoplasm) * ATP_Cytoplasm) - (Kr * Mg_ATP_Cytoplasm))
   with Kf = 1.5 s-1.uM-1, Kr = 150 s-1
   in Cytoplasm
2. Ca:buffer: Buffer_Cytoplasm [Cytoplasm] + Ca_Cytoplasm [Cytoplasm] <=> Ca_buffer_Cytoplasm [Cytoplasm]
   rate = (((Kf_Ca_buffer * Buffer_Cytoplasm) * Ca_Cytoplasm) - (Kr_Ca_buffer * Ca_buffer_Cytoplasm))
   with Kf_Ca_buffer = 23.7 s-1.uM-1, Kr_Ca_buffer = 3.7446 s-1
   in Cytoplasm
3. Mg:ATP1: Mg_Nucleus [Nucleus] + ATP_Nucleus [Nucleus] <=> Mg_ATP_Nucleus [Nucleus]
   rate = (((Kf * Mg_Nucleus) * ATP_Nucleus) - (Kr * Mg_ATP_Nucleus))
   with Kf = 1.5 s-1.uM-1, Kr = 150 s-1
   in Nucleus
4. Ca:dye1: Dye_Nucleus [Nucleus] + Ca_Nucleus [Nucleus] <=> Ca_dye_Nucleus [Nucleus]
   rate = (((Kf_Ca_dye * Dye_Nucleus) * Ca_Nucleus) - (Kr_Ca_dye * Ca_dye_Nucleus))
   with Kf_Ca_dye = 600 s-1.uM-1, Kr_Ca_dye = 1100 s-1
   in Nucleus
5. Ca:buffer (N): Buffer_Nucleus [Nucleus] + Ca_Nucleus [Nucleus] <=> Ca_buffer_Nucleus [Nucleus]
   rate = (((Kf_Ca_buffer_N * Buffer_Nucleus) * Ca_Nucleus) - (Kr_Ca_buffer_N * Ca_buffer_Nucleus))
   with Kf_Ca_buffer_N = 23.7 s-1.uM-1, Kr_Ca_buffer_N = 3.7446 s-1
   in Nucleus
6. Ca:ATP: Ca_Cytoplasm [Cytoplasm] + ATP_Cytoplasm [Cytoplasm] <=> Ca_ATP_Cytoplasm [Cytoplasm]
   rate = (((Kf * Ca_Cytoplasm) * ATP_Cytoplasm) - (Kr * Ca_ATP_Cytoplasm))
   with Kf = 150 s-1.uM-1, Kr = 30000 s-1
   in Cytoplasm
7. Ca:dye: Dye_Cytoplasm [Cytoplasm] + Ca_Cytoplasm [Cytoplasm] <=> Ca_dye_Cytoplasm [Cytoplasm]
   rate = (((Kf_Ca_dye * Dye_Cytoplasm) * Ca_Cytoplasm) - (Kr_Ca_dye * Ca_dye_Cytoplasm))
   with Kf_Ca_dye = 600 s-1.uM-1, Kr_Ca_dye = 1100 s-1
   in Cytoplasm
8. Ca:ATP1: ATP_Nucleus [Nucleus] + Ca_Nucleus [Nucleus] <=> Ca_ATP_Nucleus [Nucleus]
   rate = (((Kf * ATP_Nucleus) * Ca_Nucleus) - (Kr * Ca_ATP_Nucleus))
   with Kf = 150 s-1.uM-1, Kr = 30000 s-1
   in Nucleus
9. Ca:ATP flux: Ca_ATP_Cytoplasm [Cytoplasm] <=> Ca_ATP_Nucleus [Nucleus]
   rate = (PCa_ATP * (Ca_ATP_Cytoplasm - Ca_ATP_Nucleus))
   with PCa_ATP = 112 um.s-1
   in Nuclear membrane
10. Ca_pump: Ca_Extracellular [Extracellular] <=> Ca_Cytoplasm [Cytoplasm]
   rate = (Vmax * (Ca_Cytoplasm ^ n) / ((Ca_Cytoplasm ^ n) + (K ^ n)))
   with Vmax = -173, K = 0.06, n = 2.7
   in Plasmalemma
11. Ca:Dye nuclear flux: Ca_dye_Cytoplasm [Cytoplasm] <=> Ca_dye_Nucleus [Nucleus]
   rate = (Pcadye * (Ca_dye_Cytoplasm - Ca_dye_Nucleus))
   with Pcadye = 28.8 um.s-1
   in Nuclear membrane
12. Ca_channel: Ca_Extracellular [Extracellular] <=> Ca_Cytoplasm [Cytoplasm]
   rate = ((I / (carrierValence * _F_)) * unitFactor)
   with carrierValence = 2 1, unitFactor = (1.0E9 / 1.0) uM.um3.C.s-1.pA-1.mol-1, k_off_tail = 700 s-1, A = 0.222 pA.um-2, k_on = 1200 s-1, offset = 0.278 pA.um-2, A_tail = 0.9786 pA.um-2, k_off = 80 s-1
   in Plasmalemma
13. Dye_flux: Dye_Cytoplasm [Cytoplasm] <=> Dye_Nucleus [Nucleus]
   rate = (Pdye * (Dye_Cytoplasm - Dye_Nucleus))
   with Pdye = 28.8 um.s-1
   in Nuclear membrane
14. Ca nuclear flux: Ca_Cytoplasm [Cytoplasm] <=> Ca_Nucleus [Nucleus]
   rate = (Pcalcium * (Ca_Cytoplasm - Ca_Nucleus))
   with Pcalcium = 186.4 um.s-1
   in Nuclear membrane
15. ATP flux: ATP_Cytoplasm [Cytoplasm] <=> ATP_Nucleus [Nucleus]
   rate = (PATP * (ATP_Cytoplasm - ATP_Nucleus))
   with PATP = 112 um.s-1
   in Nuclear membrane
16. Mg:ATP flux: Mg_ATP_Cytoplasm [Cytoplasm] <=> Mg_ATP_Nucleus [Nucleus]
   rate = (PMg_ATP * (Mg_ATP_Cytoplasm - Mg_ATP_Nucleus))
   with PMg_ATP = 112 um.s-1
   in Nuclear membrane
17. Buffer nuclear flux: Buffer_Cytoplasm [Cytoplasm] <=> Buffer_Nucleus [Nucleus]
   rate = (Pbuffer * (Buffer_Cytoplasm - Buffer_Nucleus))
   with Pbuffer = 80 um.s-1
   in Nuclear membrane
18. Leak current: Ca_Extracellular [Extracellular] <=> Ca_Cytoplasm [Cytoplasm]
   rate = (Vmax * (Ca_rest ^ n) / ((Ca_rest ^ n) + (K ^ n)))
   with Ca_rest = 0.129 1, Vmax = 173 uM.um.s-1, K = 0.06 1, n = 2.7 1
   in Plasmalemma
19. Ca:buffer nuclear flux: Ca_buffer_Cytoplasm [Cytoplasm] <=> Ca_buffer_Nucleus [Nucleus]
   rate = (Pcabuffer * (Ca_buffer_Cytoplasm - Ca_buffer_Nucleus))
   with Pcabuffer = 80 um.s-1
   in Nuclear membrane